Relations between molecules in a Homo sapiens pathway from INOH.
Pathway Commons derived these pairs by rule from the database's reactions. Any PMIDs belong to those reactions, and may not test the pair. Where INOH names a whole class, such as kinases, every member is listed, tested or not.

Each of lipoylprotein, dihydrolipoylprotein is consumed under control of DLD [PMID 15355973].
lipoylprotein is used to produce dihydrolipoylprotein [PMID 15355973].
dihydrolipoylprotein is used to produce lipoylprotein [PMID 15355973].
DLD controls production of dihydrolipoylprotein, lipoylprotein [PMID 15355973].

Genes (1): DLD
Small molecules (2): dihydrolipoylprotein; lipoylprotein

Pathway: NAD+ + Dihydro-lipoylprotein = NADH + Lipoylprotein ( Glycine and Serine metabolism )